Organism: Homo sapiens
EC: 2.4.1.17

## Reactions catalysed
Acetaminophen + Uridine diphosphate glucuronic acid => Acetaminophen glucuronide + Uridine 5'-diphosphate

## Function
UDPGTs are of major importance in the conjugation and subsequent elimination of potentially toxic xenobiotics and endogenous compounds. This isozyme displays activity toward several classes of xenobiotic substrates, including simple phenolic compounds, 7-hydroxylated coumarins, flavonoids, anthraquinones, and certain drugs and their hydroxylated metabolites. It also catalyzes the glucuronidation of endogenous estrogens and androgens.

Enzyme or complex: UDP-glucuronosyltransferase 2B15 (UGT2B15, UniProt P54855)